Curated chemical-gene interactions, Comparative Toxicogenomics Database (part 13 of 18)
Organism: Homo sapiens

- Calcium promotes the reaction [the compound results in increased expression of CYP1B1 mRNA] (PMID 16237193)
- chlorophyllin inhibits the reaction [the compound results in increased expression of CYP1B1 mRNA] (PMID 19152381, 20163913)
- chrysoeriol inhibits the reaction [the compound results in increased expression of CYP1B1 mRNA] (PMID 20553787)
- cobaltous chloride inhibits the reaction [the compound results in increased expression of CYP1B1 mRNA] (PMID 20228066)
- CYP1B1 gene SNP inhibits the reaction [the compound results in increased abundance of benzo(a)pyrene-DNA adduct] (PMID 23325794)
- CYP1B1 protein affects the metabolism of and results in increased activity of the compound (PMID 15958554)
- CYP1B1 protein polymorphism affects the metabolism of and results in increased activity of the compound (PMID 15958554)
- CYP1B1 protein polymorphism results in decreased metabolism of the compound (PMID 15958554)
- CYP1B1 protein results in increased hydrolysis of the compound (PMID 19919601)
- CYP1B1 protein results in increased metabolism of and results in increased activity of the compound (PMID 32159784)
- CYP1B1 protein results in increased metabolism of the compound (PMID 19879933, 32553695)
- [CYP1B1 protein results in increased metabolism of the compound] which results in increased expression of TP53 protein modified form (PMID 32553695)
- CYP1B1 protein results in increased susceptibility to the compound (PMID 27913846, 31733235)
- [CYP1B1 protein results in increased susceptibility to the compound] which results in increased mutagenesis of HPRT1 gene (PMID 27913846)
- [Dust co-treated with the compound] results in increased expression of CYP1B1 mRNA (PMID 15735009)
- [Dust co-treated with the compound] results in increased expression of CYP1B1 protein (PMID 15735009)
- Estradiol promotes the reaction [the compound analog results in increased expression of CYP1B1 mRNA] (PMID 19365803)
- Estradiol promotes the reaction [the compound results in increased expression of CYP1B1 mRNA] (PMID 19365803)
- Grape Seed Proanthocyanidins inhibits the reaction [the compound results in increased expression of CYP1B1 mRNA] (PMID 20146248)
- GUSB protein affects the reaction [the compound results in increased expression of CYP1B1 mRNA] (PMID 26438400)
- ICI 118551 inhibits the reaction [the compound results in increased expression of CYP1B1 mRNA] (PMID 22167199)
- IL6 protein promotes the reaction [the compound results in increased expression of CYP1B1 mRNA] (PMID 31515600)
- Particulate Matter inhibits the reaction [the compound results in increased expression of CYP1B1 mRNA] (PMID 19835593)
- [phenanthrene co-treated with pyrene co-treated with the compound co-treated with benzo(k)fluoranthene co-treated with dibenzo(a,l)pyrene co-treated with benzo(b)fluoranthene] results in increased expression of CYP1B1 mRNA (PMID 15566942)
- Propranolol inhibits the reaction [the compound results in increased expression of CYP1B1 mRNA] (PMID 22167199)
- pyrene inhibits the reaction [the compound results in increased expression of CYP1B1 mRNA] (PMID 30248327)
- Resveratrol inhibits the reaction [the compound results in increased activity of CYP1B1 protein] (PMID 16484233)
- Resveratrol inhibits the reaction [the compound results in increased expression of CYP1B1 mRNA] (PMID 11279601, 15162144)
- Suramin inhibits the reaction [the compound results in increased expression of CYP1B1 mRNA] (PMID 22167199)
- TNF promotes the reaction [the compound results in increased expression of CYP1B1 mRNA] (PMID 25233930)
- trichostatin A inhibits the reaction [the compound results in increased expression of CYP1B1 mRNA] (PMID 15713371)
- Vorinostat inhibits the reaction [the compound results in increased expression of CYP1B1 mRNA] (PMID 15713371)
- [Soot co-treated with the compound] results in increased expression of CYP21A2 protein (PMID 24464499)
- alpha-naphthoflavone inhibits the reaction [the compound inhibits the reaction [Calcitriol promotes the reaction [VDR protein binds to CYP24A1 promoter]]] (PMID 19244278)
- alpha-naphthoflavone inhibits the reaction [the compound promotes the reaction [Calcitriol results in increased expression of CYP24A1 mRNA]] (PMID 19244278)
- [the compound co-treated with Calcitriol] results in increased expression of CYP24A1 mRNA (PMID 29524502)
- the compound inhibits the reaction [Calcitriol promotes the reaction [RXRA protein binds to CYP24A1 promoter]] (PMID 19244278)
- the compound inhibits the reaction [Calcitriol promotes the reaction [VDR protein binds to CYP24A1 promoter]] (PMID 19244278)
- the compound promotes the reaction [Calcitriol results in increased expression of CYP24A1 mRNA] (PMID 19244278)
- the compound promotes the reaction [CYP24A1 protein results in increased degradation of Calcitriol] (PMID 19244278)
- the compound promotes the reaction [Lithocholic Acid results in increased expression of CYP24A1 mRNA] (PMID 19244278)
- the compound promotes the reaction [TP53 protein results in increased expression of CYP2A6 mRNA] (PMID 26343999)
- [the compound co-treated with 1,2,5,6-dibenzanthracene] affects the expression of CYP2B6 mRNA (PMID 17690111)
- the compound inhibits the reaction [fluoranthene results in increased expression of CYP2B6 mRNA] (PMID 33249052)
- the compound inhibits the reaction [pyrene results in increased expression of CYP2B6 mRNA] (PMID 33249052)
- [fluoranthene co-treated with the compound] inhibits the reaction [pyrene results in increased expression of CYP2B6 mRNA] (PMID 33249052)
- [pyrene co-treated with the compound] inhibits the reaction [fluoranthene results in increased expression of CYP2B6 mRNA] (PMID 33249052)
- [the compound co-treated with dibenzo(a,l)pyrene] results in increased expression of CYP2C19 mRNA (PMID 17690111)
- CYP2E1 gene SNP affects the susceptibility to the compound (PMID 28807506)
- [CYP2S1 protein co-treated with cumene hydroperoxide] results in increased oxidation of the compound (PMID 19713358)
- [[CYP2S1 protein co-treated with cumene hydroperoxide] results in increased oxidation of the compound] which results in increased abundance of benzo(a)pyrene-1,6-quinone (PMID 19713358)
- [[CYP2S1 protein co-treated with cumene hydroperoxide] results in increased oxidation of the compound] which results in increased abundance of benzo(a)pyrene-3,6-quinone (PMID 19713358)
- [[CYP2S1 protein co-treated with cumene hydroperoxide] results in increased oxidation of the compound] which results in increased abundance of benzo(a)pyrene-6,12-quinone (PMID 19713358)
- [CYP2S1 protein co-treated with Hydrogen Peroxide] results in increased oxidation of the compound (PMID 19713358)
- [[CYP2S1 protein co-treated with Hydrogen Peroxide] results in increased oxidation of the compound] which results in increased abundance of benzo(a)pyrene-1,6-quinone (PMID 19713358)
- [[CYP2S1 protein co-treated with Hydrogen Peroxide] results in increased oxidation of the compound] which results in increased abundance of benzo(a)pyrene-3,6-quinone (PMID 19713358)
- [[CYP2S1 protein co-treated with Hydrogen Peroxide] results in increased oxidation of the compound] which results in increased abundance of benzo(a)pyrene-6,12-quinone (PMID 19713358)
- [the compound binds to and results in increased activity of NR1I2 protein] which results in increased expression of CYP3A4 mRNA (PMID 23845848)
- CYP3A4 protein results in increased metabolism of the compound (PMID 2509067)
- [CYP3A4 protein results in increased metabolism of the compound] which results in increased chemical synthesis of benzo(a)pyrene 7,8-dihydrodiol (PMID 2509067)
- [[POR protein co-treated with CYP3A4 protein] results in increased susceptibility to the compound] which results in increased mutagenesis of HPRT1 gene (PMID 27913846)
- Ascorbic Acid inhibits the reaction [the compound results in decreased expression of DKK2 mRNA] (PMID 27901495)
- Ascorbic Acid inhibits the reaction [the compound results in increased methylation of DKK2 promoter] (PMID 27901495)
- [Air Pollutants results in increased abundance of [the compound co-treated with ceric oxide]] which results in decreased expression of DKK4 protein (PMID 36982514)
- chlorophyllin inhibits the reaction [the compound results in increased expression of DMC1 mRNA] (PMID 19152381)
- benzyloxycarbonylleucyl-leucyl-leucine aldehyde inhibits the reaction [the compound results in increased degradation of DNMT1 protein] (PMID 21150308)
- [Soot co-treated with the compound] results in increased expression of DPYSL3 protein (PMID 24464499)
- [the compound results in decreased methylation of DUSP22 promoter] which results in increased expression of DUSP22 mRNA (PMID 22796920, 22796920)
- Tretinoin inhibits the reaction [the compound results in increased expression of E2F1 protein] (PMID 16406622)
- [the compound co-treated with 1,2,5,6-dibenzanthracene] affects the expression of ECE1 mRNA (PMID 17690111)
- [the compound co-treated with 1-methylphenanthrene] affects the expression of ECE1 mRNA (PMID 17690111)
- [the compound co-treated with benzo(b)fluoranthene] affects the expression of ECE1 mRNA (PMID 17690111)
- [the compound co-treated with dibenzo(a,l)pyrene] affects the expression of ECE1 mRNA (PMID 17690111)
- [the compound co-treated with fluoranthene] affects the expression of ECE1 mRNA (PMID 17690111)
- PARG affects the reaction [the compound results in increased expression of EEF2 protein] (PMID 25628927)
- EGFR protein results in increased susceptibility to the compound (PMID 8608954)
- Sirolimus inhibits the reaction [[[sodium arsenite results in increased abundance of Arsenic] which co-treated with the compound] results in increased phosphorylation of EIF4EBP1 protein] (PMID 32802178)
- [[sodium arsenite results in increased abundance of Arsenic] which co-treated with the compound] results in increased phosphorylation of EIF4EBP1 protein (PMID 32802178)
- Wortmannin inhibits the reaction [[[sodium arsenite results in increased abundance of Arsenic] which co-treated with the compound] results in increased phosphorylation of EIF4EBP1 protein] (PMID 32802178)
- Ascorbic Acid inhibits the reaction [the compound results in decreased expression of EN1 mRNA] (PMID 27901495)
- Ascorbic Acid inhibits the reaction [the compound results in increased methylation of EN1 promoter] (PMID 27901495)
- Vitamin B 6 inhibits the reaction [the compound results in decreased expression of EN1 mRNA] (PMID 27901495)
- [Soot co-treated with the compound] results in decreased expression of ENO1 protein (PMID 24464499)
- [Air Pollutants results in increased abundance of [the compound co-treated with ceric oxide]] which results in decreased expression of EPAS1 protein (PMID 36982514)
- [Air Pollutants results in increased abundance of the compound] which results in decreased expression of EPAS1 protein (PMID 36982514)
- EPAS1 protein affects the susceptibility to the compound (PMID 23333640)
- 3',4'-dimethoxyflavone inhibits the reaction [the compound results in increased activity of EPHX1 protein] (PMID 16484233)
- the compound affects the reaction [Butyric Acid results in decreased expression of EPHX1 mRNA] (PMID 30439556)
- EPHX1 protein polymorphism affects the metabolism of and results in increased activity of the compound (PMID 15298956)
- Resveratrol promotes the reaction [the compound results in increased activity of EPHX1 protein] (PMID 16484233)
- ERCC1 protein affects the susceptibility to the compound (PMID 22382310)
- [Folic Acid co-treated with the compound] results in increased expression of ERCC1 mRNA (PMID 30020114)
- Folic Acid inhibits the reaction [the compound results in decreased expression of ERCC1 protein] (PMID 30020114)
- ERCC2 protein affects the susceptibility to the compound (PMID 22382310)
- 2-methyl-2H-pyrazole-3-carboxylic acid (2-methyl-4-o-tolylazophenyl)amide inhibits the reaction [the compound results in increased expression of ERVFRD-1 mRNA] (PMID 24361490)
- alpha-naphthoflavone inhibits the reaction [the compound results in increased expression of ERVFRD-1 mRNA] (PMID 24361490)
- Colforsin promotes the reaction [the compound results in increased expression of ERVFRD-1 mRNA] (PMID 24361490)
- pifithrin inhibits the reaction [the compound results in increased expression of ERVFRD-1 mRNA] (PMID 24361490)
- TP53 mutant form inhibits the reaction [the compound results in increased expression of ERVFRD-1 mRNA] (PMID 24361490)
- Acetylcysteine inhibits the reaction [the compound results in decreased expression of ESR1 protein] (PMID 26149760)
- alpha-naphthoflavone inhibits the reaction [the compound inhibits the reaction [Estradiol binds to ESR1 protein]] (PMID 15253042)
- the compound binds to and results in increased activity of ESR1 protein (PMID 16972788, 28009930)
- [the compound co-treated with benz(a)anthracene co-treated with chrysene] results in increased expression of ESR1 mRNA (PMID 11922773)
- the compound inhibits the reaction [Coumestrol binds to ESR1 protein modified form] (PMID 29152682)
- the compound inhibits the reaction [Estradiol binds to ESR1 protein] (PMID 15253042)
- the compound inhibits the reaction [NR2E3 protein binds to ESR1 promoter] (PMID 26149760)
- the compound promotes the reaction [ESR1 protein binds to TFF1 promoter] (PMID 16972788)
- the compound promotes the reaction [Estradiol results in increased activity of ESR1 protein] (PMID 12441364)
- the compound promotes the reaction [KDM1A protein binds to ESR1 promoter] (PMID 26149760)
- the compound promotes the reaction [SIN3A protein binds to ESR1 promoter] (PMID 26149760)
- ESR1 protein results in decreased susceptibility to the compound (PMID 21920623)
- Fulvestrant inhibits the reaction [the compound promotes the reaction [Estradiol results in increased activity of ESR1 protein]] (PMID 12441364)
- S-ethyl glutathione inhibits the reaction [the compound results in decreased expression of ESR1 protein] (PMID 26149760)
- the compound inhibits the reaction [[ETV2 protein co-treated with GATA2 protein] results in increased expression of SPN mRNA] (PMID 31404653)
- the compound inhibits the reaction [[ETV2 protein co-treated with GATA2 protein] results in increased expression of SPN protein] (PMID 31404653)
- [the compound co-treated with 1,2,5,6-dibenzanthracene] affects the expression of FABP1 mRNA (PMID 17690111)
- [the compound co-treated with benzo(b)fluoranthene] affects the expression of FABP1 mRNA (PMID 17690111)
- [the compound co-treated with dibenzo(a,l)pyrene] affects the expression of FABP1 mRNA (PMID 17690111)
- [the compound co-treated with fluoranthene] affects the expression of FABP1 mRNA (PMID 17690111)
- [Soot co-treated with the compound] results in increased expression of FAH protein (PMID 24464499)
- Nitrogen Oxides inhibits the reaction [the compound results in increased expression of FAS protein] (PMID 16041517)
- the compound results in increased activity of [FASLG protein binds to FASLG protein] (PMID 22951985)
- Nitrogen Oxides inhibits the reaction [the compound results in increased expression of FASLG protein] (PMID 16041517)
- [the compound co-treated with 1,2,5,6-dibenzanthracene] affects the expression of FASN mRNA (PMID 17690111)
- [the compound co-treated with benzo(b)fluoranthene] affects the expression of FASN mRNA (PMID 17690111)
- Dactinomycin inhibits the reaction [the compound results in increased expression of FCAR mRNA] (PMID 21911031)
- [2-methyl-2H-pyrazole-3-carboxylic acid (2-methyl-4-o-tolylazophenyl)amide inhibits the reaction [Ethanol co-treated with the compound]] which results in increased expression of FECH mRNA (PMID 35412187)
- [Ethanol co-treated with the compound] results in increased expression of FECH mRNA (PMID 35412187)
- [the compound co-treated with 1,2,5,6-dibenzanthracene] affects the expression of FGA mRNA (PMID 17690111)
- [the compound co-treated with benzo(b)fluoranthene] affects the expression of FGA mRNA (PMID 17690111)
- alpha-naphthoflavone inhibits the reaction [the compound inhibits the reaction [FGF2 protein results in increased phosphorylation of MAPK1 protein]] (PMID 20876236)
- alpha-naphthoflavone inhibits the reaction [the compound inhibits the reaction [FGF2 protein results in increased phosphorylation of MAPK3 protein]] (PMID 20876236)
- the compound inhibits the reaction [FGF2 protein results in increased expression of ITGAV protein] (PMID 20876236)
- the compound inhibits the reaction [FGF2 protein results in increased expression of [ITGAV protein binds to ITGB3 protein]] (PMID 20876236)
- the compound inhibits the reaction [FGF2 protein results in increased expression of ITGB3 protein] (PMID 20876236)
- the compound inhibits the reaction [FGF2 protein results in increased phosphorylation of MAPK1 protein] (PMID 20876236)
- the compound inhibits the reaction [FGF2 protein results in increased phosphorylation of MAPK3 protein] (PMID 20876236)
- 2-(2-amino-3-methoxyphenyl)-4H-1-benzopyran-4-one inhibits the reaction [the compound results in increased expression of FGF9 mRNA] (PMID 20464547)
- 4-(4-fluorophenyl)-2-(4-hydroxyphenyl)-5-(4-pyridyl)imidazole inhibits the reaction [the compound results in increased expression of FGF9 mRNA] (PMID 20464547)
- [the compound co-treated with 1,2,5,6-dibenzanthracene] affects the expression of FGG mRNA (PMID 17690111)
- [the compound co-treated with benzo(b)fluoranthene] affects the expression of FGG mRNA (PMID 17690111)
- [Soot co-treated with the compound] results in increased expression of FLNC protein (PMID 24464499)
- [the compound co-treated with 1,2,5,6-dibenzanthracene] affects the expression of FMO5 mRNA (PMID 17690111)
- [the compound co-treated with benzo(b)fluoranthene] affects the expression of FMO5 mRNA (PMID 17690111)
- 2,4,4'-trichlorobiphenyl inhibits the reaction [the compound results in increased phosphorylation of FOXO3 protein] (PMID 20840854)
- 2,4,5,2',4',5'-hexachlorobiphenyl inhibits the reaction [the compound results in increased phosphorylation of FOXO3 protein] (PMID 20840854, 24954032)
- 2,4,5,2',5'-pentachlorobiphenyl inhibits the reaction [the compound results in increased phosphorylation of FOXO3 protein] (PMID 20840854)
- 3,4,5,3',4'-pentachlorobiphenyl inhibits the reaction [the compound results in increased phosphorylation of FOXO3 protein] (PMID 20840854)
- Estradiol inhibits the reaction [the compound results in increased phosphorylation of FOXO3 protein] (PMID 24954032)
- fostriecin inhibits the reaction [Tetrachlorodibenzodioxin inhibits the reaction [the compound results in increased phosphorylation of FOXO3 protein]] (PMID 24954032)
- FOXO3 mutant form promotes the reaction [the compound affects the localization of TP53 protein] (PMID 24954032)
- Okadaic Acid inhibits the reaction [2,4,5,2',4',5'-hexachlorobiphenyl inhibits the reaction [the compound results in increased phosphorylation of FOXO3 protein]] (PMID 24954032)
- Okadaic Acid inhibits the reaction [Estradiol inhibits the reaction [the compound results in increased phosphorylation of FOXO3 protein]] (PMID 24954032)
- Okadaic Acid inhibits the reaction [Tetrachlorodibenzodioxin inhibits the reaction [the compound results in increased phosphorylation of FOXO3 protein]] (PMID 24954032)
- Tetrachlorodibenzodioxin inhibits the reaction [the compound results in increased phosphorylation of FOXO3 protein] (PMID 24954032)
- 2-(4-morpholinyl)-8-phenyl-4H-1-benzopyran-4-one promotes the reaction [the compound results in decreased phosphorylation of FOXO4 protein] (PMID 30726812)
- IGF1 protein inhibits the reaction [the compound results in decreased phosphorylation of FOXO4 protein] (PMID 30726812)
- the compound inhibits the reaction [[FSHB protein results in increased activity of FSHR protein] which results in increased abundance of Cyclic AMP] (PMID 26895433)
- [the compound co-treated with 4-(N-methyl-N-nitrosamino)-1-(3-pyridyl)-1-butanone] results in increased expression of FTH1 mRNA (PMID 20146248)
- [Ethanol co-treated with the compound] results in increased expression of FTH1 mRNA (PMID 35412187)
- [the compound co-treated with 4-(N-methyl-N-nitrosamino)-1-(3-pyridyl)-1-butanone] results in increased expression of FXYD3 mRNA (PMID 20146248)
- [the compound co-treated with 1,2,5,6-dibenzanthracene] affects the expression of G6PD mRNA (PMID 17690111)
- [the compound co-treated with 1-methylphenanthrene] affects the expression of G6PD mRNA (PMID 17690111)
- [the compound co-treated with benzo(b)fluoranthene] affects the expression of G6PD mRNA (PMID 17690111)
- [the compound co-treated with dibenzo(a,l)pyrene] affects the expression of G6PD mRNA (PMID 17690111)
- [the compound co-treated with fluoranthene] affects the expression of G6PD mRNA (PMID 17690111)
- [Soot co-treated with the compound] results in increased expression of G6PD protein (PMID 24464499)
- 2-methyl-2H-pyrazole-3-carboxylic acid (2-methyl-4-o-tolylazophenyl)amide inhibits the reaction [the compound results in increased expression of GADD45A mRNA] (PMID 24361490)
- [the compound co-treated with 1-methylphenanthrene] affects the expression of GADD45A mRNA (PMID 17690111)
- [the compound co-treated with benzo(b)fluoranthene] affects the expression of GADD45A mRNA (PMID 17690111)
- [the compound co-treated with dibenzo(a,l)pyrene] results in increased expression of GADD45A mRNA (PMID 17690111)
- [the compound co-treated with 1,2,5,6-dibenzanthracene] affects the expression of GCK mRNA (PMID 17690111)
- [the compound co-treated with 1-methylphenanthrene] affects the expression of GCK mRNA (PMID 17690111)
- [the compound co-treated with benzo(b)fluoranthene] affects the expression of GCK mRNA (PMID 17690111)
- [the compound co-treated with dibenzo(a,l)pyrene] affects the expression of GCK mRNA (PMID 17690111)
- [the compound co-treated with fluoranthene] affects the expression of GCK mRNA (PMID 17690111)
- [Cadmium Chloride co-treated with the compound] results in increased expression of GCLC mRNA (PMID 25170436)
- Methionine inhibits the reaction [the compound results in decreased expression of GLO1 protein] (PMID 22138271)
- [Soot co-treated with the compound] results in increased expression of GLOD4 protein modified form (PMID 24464499)
- [Soot co-treated with the compound] results in increased expression of GMPS protein (PMID 24464499)
- the compound inhibits the reaction [glucoraphanin results in increased expression of GPX2 mRNA] (PMID 20868228)
- SNAP25 protein affects the reaction [the compound results in decreased expression of GRIA1 mRNA] (PMID 28412278)
- SNAP25 protein affects the reaction [the compound results in decreased expression of GRIA1 protein] (PMID 28412278)
- SNAP25 protein affects the reaction [the compound results in decreased expression of GRIA2 mRNA] (PMID 28412278)
- SNAP25 protein affects the reaction [the compound results in decreased expression of GRIA2 protein] (PMID 28412278)
- [the compound co-treated with ferric oxide] results in increased activity of GSR protein (PMID 11033230)
- the compound inhibits the reaction [Silymarin results in increased activity of GSR protein] (PMID 20600218)
- Silymarin inhibits the reaction [the compound results in decreased activity of GSR protein] (PMID 20600218)
- [Docosahexaenoic Acids co-treated with the compound] results in decreased expression of GSTM1 protein (PMID 25956473)
- GSTM1 gene polymorphism affects the susceptibility to the compound (PMID 15471894)
- GSTM1 gene polymorphism results in increased susceptibility to the compound (PMID 7728947)
- GSTM1 protein affects the metabolism of [the compound co-treated with Glutathione] (PMID 9403173)
- GSTM1 protein polymorphism affects the metabolism of and affects the activity of the compound (PMID 15298956)
- GSTM1 protein results in decreased susceptibility to the compound metabolite (PMID 17525473)
- GSTM2 protein results in decreased susceptibility to the compound (PMID 19900515)
- Methionine inhibits the reaction [the compound results in decreased expression of GSTM3 protein] (PMID 22138271)
- Methionine inhibits the reaction [the compound results in decreased expression of GSTO1 protein] (PMID 22138271)
- Buthionine Sulfoximine inhibits the reaction [GSTP1 results in decreased susceptibility to the compound] (PMID 19330882)
- GSTP1 protein polymorphism affects the metabolism of and affects the activity of the compound (PMID 15298956)
- GSTP1 protein results in decreased susceptibility to the compound (PMID 2747627)
- GSTP1 protein results in decreased susceptibility to the compound metabolite (PMID 2747627)
- GSTP1 results in decreased susceptibility to the compound (PMID 19330882)
- GUSB protein promotes the reaction [the compound results in increased expression of UGT1A6 mRNA] (PMID 26438400)
- [the compound co-treated with benzo(b)fluoranthene] affects the expression of H2AC16 mRNA (PMID 17690111)
- 2,4,3',5'-tetramethoxystilbene inhibits the reaction [the compound results in increased expression of H2AX protein] (PMID 31733235)
- 2-methyl-2H-pyrazole-3-carboxylic acid (2-methyl-4-o-tolylazophenyl)amide inhibits the reaction [[Air Pollutants results in increased abundance of the compound] which results in increased expression of H2AX protein] (PMID 36982514)
- [4-(N-methyl-N-nitrosamino)-1-(3-pyridyl)-1-butanone co-treated with the compound] results in increased phosphorylation of H2AX protein (PMID 21882252)
- [Air Pollutants results in increased abundance of the compound] which results in increased expression of H2AX protein (PMID 36982514)
- alizarin inhibits the reaction [the compound results in increased expression of H2AX protein] (PMID 37515497)
- alvocidib inhibits the reaction [the compound results in increased expression of H2AX protein] (PMID 37515497)
- the compound results in increased expression of and results in increased phosphorylation of H2AX protein (PMID 36399157)
- Butyric Acid promotes the reaction [the compound results in increased expression of and results in increased phosphorylation of H2AX protein] (PMID 36399157)
- Caffeine promotes the reaction [the compound results in increased phosphorylation of H2AX protein] (PMID 20888899)
- Catechin inhibits the reaction [[4-(N-methyl-N-nitrosamino)-1-(3-pyridyl)-1-butanone co-treated with the compound] results in increased phosphorylation of H2AX protein] (PMID 21882252)
- [fluoranthene co-treated with the compound] results in increased expression of H2AX protein (PMID 33249052)
- PCB 180 metabolite promotes the reaction [the compound results in increased phosphorylation of H2AX protein] (PMID 26148434)
- pinocembrin inhibits the reaction [the compound results in increased phosphorylation of H2AX protein] (PMID 33393179)
- [pyrene co-treated with the compound] results in increased expression of H2AX protein (PMID 33249052)
- [pyrene co-treated with fluoranthene co-treated with the compound] results in increased expression of H2AX protein (PMID 33249052)
- THZ1 compound inhibits the reaction [the compound results in increased expression of H2AX protein] (PMID 37515497)
- TP53 protein affects the reaction [the compound results in increased phosphorylation of H2AX protein] (PMID 28882572)
- wogonin inhibits the reaction [the compound results in increased expression of H2AX protein] (PMID 37515497)
- [2-amino-1-methyl-6-phenylimidazo(4,5-b)pyridine co-treated with 4-biphenylamine co-treated with the compound co-treated with Tetrachlorodibenzodioxin] results in decreased methylation of H3-4 protein (PMID 17468514)
- [the compound co-treated with benzo(b)fluoranthene] affects the expression of H3C4 mRNA (PMID 17690111)
- [the compound co-treated with dibenzo(a,l)pyrene] results in increased expression of HAMP mRNA (PMID 17690111)
- [the compound co-treated with 4-(N-methyl-N-nitrosamino)-1-(3-pyridyl)-1-butanone] results in increased expression of HBA2 mRNA (PMID 20146248)
- 1-cyclopropyl-4-(4-((5-methyl-3-(3-(4-(trifluoromethoxy)phenyl)-1,2,4-oxadiazol-5-yl)-1H-pyrazol-1-yl)methyl)pyridin-2-yl)piperazine inhibits the reaction [the compound results in increased expression of HIF1A mRNA] (PMID 35487446)
- 1-cyclopropyl-4-(4-((5-methyl-3-(3-(4-(trifluoromethoxy)phenyl)-1,2,4-oxadiazol-5-yl)-1H-pyrazol-1-yl)methyl)pyridin-2-yl)piperazine inhibits the reaction [the compound results in increased expression of HIF1A protein] (PMID 35487446)
- [Air Pollutants results in increased abundance of [the compound co-treated with ceric oxide]] which results in decreased expression of HIF1A protein (PMID 36982514)
- [Air Pollutants results in increased abundance of the compound] which results in decreased expression of HIF1A protein (PMID 36982514)

Compound: Benzo(a)pyrene (MeSH D001564)
